Pentose phosphate pathway
Bos taurus pathway, WikiPathways WP1028
This pathway was inferred from Homo sapiens pathway WP134 with a 100.0% conversion rate.
Classified as: pentose phosphate pathway

Interactions (the order is not curated; it follows the arrows of the diagram):
1. Glucose-6-Phosphate leads to 6-Phosphonoglucono-delta-lactone (catalysed by G6PD)
2. 6-Phosphonoglucono-delta-lactone leads to 6-Phosphogluconate (catalysed by PGLS)
3. 6-Phosphogluconate leads to Ribulose-5-Phosphate (catalysed by PGD)
4. Ribulose-5-Phosphate leads to Ribose-5-Phosphate (catalysed by RPIA)
5. Ribulose-5-Phosphate leads to Xylulose-5-Phosphate (catalysed by RPE)
6. Ribose-5-Phosphate leads to [Nucleotide Biosynthesis] (dashed line)
7. Ribose-5-Phosphate -- TKT
8. TKT leads to + (Sedoheptulose-7-Phosphate, Glyceraldehyde-3-phosphate)
9. + (Sedoheptulose-7-Phosphate, Glyceraldehyde-3-phosphate) leads to + (Erythrose-4-Phosphate, Fructose-6-Phosphate) (catalysed by TALDO1)
10. Xylulose-5-Phosphate -- TKT
11. TKT leads to + (Fructose-6-Phosphate, Glyceraldehyde-3-phosphate)
12. + (Fructose-6-Phosphate, Glyceraldehyde-3-phosphate) leads to [Glycolysis/Gluconeogenesis] (dashed line)
13. Fructose-6-Phosphate -- TKT

Genes and proteins (7): G6PD, PGLS, RPE, TALDO1, RPIA, TKT, PGD

Metabolites: Sedoheptulose-7-Phosphate (CAS 2646-35-7), Fructose-6-Phosphate (CAS 643-13-0), Xylulose-5-Phosphate (CAS 60802-29-1), Glyceraldehyde-3-phosphate (HMDB0001112), Ribose-5-Phosphate (CAS 3615-55-2), 6-Phosphogluconate (HMDB0001316), Erythrose-4-Phosphate (HMDB0001321), Ribulose-5-Phosphate (CAS 4151-19-3), Glucose-6-Phosphate (CAS 56-73-5), 6-Phosphonoglucono-delta-lactone (HMDB0001127), Fructose-6-Phosphate (HMDB0000124)

Linked pathways: Nucleotide Biosynthesis; Glycolysis/Gluconeogenesis
Diagram labels: Hexose Monophosphosphate Shunt or Phosphogluconate Pathway
References:
- D. Voet, J.G. Voet (1990) Biochemistry John Wiley & Sons, New York, pp. 577-583.. ISBN 978-0-471-51287-5